Clotrimazole
Canis lupus familiaris, Comparative Toxicogenomics Database, MeSH D003022

Clotrimazole results in increased activity of protein:
- NR1I2, NR1I3 (PMID 27732639)

Clotrimazole binds to protein:
- NR1I3 (PMID 21778469)

Clotrimazole results in increased activity of protein mutant form:
- NR1I3 (PMID 21778469)
